A drug

Properties:
Component: Chloramphenicol, Colistin sodium methanesulfonate

Efficacy:
Antibiotic (ophthalmic)

The drug described above: Chloramphenicol and colistin sodium methanesulfonate (JP18)
KEGG drug D04106
Also called: Colimy C (TN)

Classification:
Therapeutic category of drugs in Japan > 1  Agents affecting nervous system and sensory organs > 13  Agents affecting sensory organs > 131  Ophthalmic agents > 1319  Others
Antimicrobials > Antibacterials > Protein biosynthesis inhibitor > Amphenicol
Drugs listed in the Japanese Pharmacopoeia > Chemicals

Comment:
Therapeutic category: 1319
Product: D04106<JP>

Cross-references:
PubChem: 17398026
